L-proline biosynthesis in Methanobrevibacter smithii

Class: Amino-acid biosynthesis

Sub-pathway: L-proline from L-glutamate 5-semialdehyde
Step 1 of 1: Pyrroline-5-carboxylate reductase, gene proC, UniProt P22350, EC 1.5.1.2
  L-proline + NADP(+) = (S)-1-pyrroline-5-carboxylate + NADPH + 2 H(+) [RHEA:14109]
  L-proline + NAD(+) = (S)-1-pyrroline-5-carboxylate + NADH + 2 H(+) [RHEA:14105]
  Location: Cytoplasm
